Ascorbate and aldarate metabolism in an unnamed organism
Subsystem of iKS1317 (BioModels BIOMD0000001087), a genome-scale metabolic model of an unnamed organism. It holds 8 reactions and 9 genes.
The model assigns no subsystems; reactions are grouped by the KEGG pathway of their KEGG reaction, so a group may be only a fragment of its pathway.

1. glucarate dehydratase, EC 4.2.1.40
   D-Glucarate -> 5-Dehydro-4-deoxy-D-glucarate + H2O  (cytoplasm)
   Genes: SCC77.09c or SCO7570
   Rhea 14576; KEGG R02752; MetaNetX MNXR100220

2. 5-dehydro-4-deoxyglucarate dehydratase, EC 4.2.1.41
   5-Dehydro-4-deoxy-D-glucarate + H+ -> 2,5-Dioxopentanoate + CO2 + H2O  (cytoplasm)
   Genes: SCI7.13c or SCC77.10c
   Rhea 24611; KEGG R02279; MetaNetX MNXR107425

3. 2,5-dioxopentanoate:NADP+ 5-oxidoreductase, EC 1.2.1.3
   2,5-Dioxopentanoate + H2O + Nicotinamide adenine dinucleotide phosphate <-> 2-Oxoglutarate + H+ + Nicotinamide adenine dinucleotide phosphate - reduced  (cytoplasm)
   Genes: SCI30A.27c or SCE9.27c or SCK13.05c or SC5H4.03
   KEGG R00264

4. 5-dehydro-4-deoxyglucarate aldolase, EC 4.1.2.20
   5-Dehydro-4-deoxy-D-glucarate -> 2-Hydroxy-3-oxopropanoate + Pyruvate  (cytoplasm)
   Rhea 27729; KEGG R02754; MetaNetX MNXR100219

5. L-xylulose 5-phosphate 3-epimerase, EC 5.1.3.22
   L-Xylulose 5-phosphate -> L-Ribulose 5-phosphate  (cytoplasm)
   Rhea 18500; KEGG R03244; MetaNetX MNXR82521

6. L-ribulose-phosphate 4-epimerase, EC 5.1.3.4
   L-Ribulose 5-phosphate <-> D-Xylulose 5-phosphate  (cytoplasm)
   Rhea 22371; KEGG R05850; MetaNetX MNXR1814

7. UDPglucose 6-dehydrogenase, EC 1.1.1.22
   H2O + 2 Nicotinamide adenine dinucleotide + UDPglucose -> 3 H+ + 2 Nicotinamide adenine dinucleotide - reduced + UDP-D-glucuronate  (cytoplasm)
   Genes: SCBAC19G2.07
   Rhea 23599; KEGG R00286; MetaNetX MNXR68201

8. D-glucarate hydro-lyase, EC 4.2.1.40
   D-Glucarate <-> 2-Dehydro-3-deoxy-D-glucarate + H2O  (cytoplasm)
   Genes: SCC77.09c or SCO7570
   KEGG R08056

Genes: SCI7.13c, SCC77.10c, SCC77.09c, SCO7570, SCBAC19G2.07, SCI30A.27c, SCE9.27c, SCK13.05c, SC5H4.03